SynGO synapse annotation of Glrb
Organism: Rattus norvegicus
Type: Gene Ontology causal activity model
Rationale: "mAb-GlyRβ revealed immunoreactive puncta along the dendrites and on the somata of SCNs. B-D: Double-labeling with mAb-GlyRβ and a VIAAT antibody revealed significant apposition of GlyRβ puncta to inhibitory nerve terminals. E-G: Additionally, GlyRβ staining colocalized with gephyrin clusters detected by a polyclonal antibody." 18/02/2021 Dnyanada: The high degree of colocalisation of GlyRβ puncta with gephyrin make it suitable for a specific ontology term "postsynaptic specialization" (previously annotated to the term "synapse").. Experimental description: "Synaptic localization of mAb-GlyRβ immunoreactivity in cultured rat spinal neurons"

Annotated activities:
1. activity of Glrb [cell-based assay, confocal microscopy, immunodetection assay: PMID 22592841]
   occurs in: postsynaptic specialization (part of glycinergic synapse (part of spinal cord)) [PMID 22592841]

Gene products: Glrb